Type: protein
Organism: Homo sapiens

Curated causal relations that act on it:
TFEB (Transcription factor EB) increases the expression of [this protein] by transcriptional regulation (indirect).
  Evidence (PMID 33176151): Among the differentially expressed genes, we detected upregulation of known targets in TFEB-WT and TFEB-nuc cells (Figure 2B; Tables S1 and S2), including genes functioning in lysosomal and autophagy pathways Using quantitative PCR (qPCR), we validated expression patterns observed by RNA sequencing for selected genes (CTSD, SQSTM1, MCOLN1, IL33, FAP, GPNMB, IFI30, FOLR1, and G0S2)

GRK2 (G protein-coupled receptor kinase 2) destabilizes [this protein] by phosphorylation.
  Evidence (PMID 30171848; Homo sapiens): We, therefore, propose a pathway by which inhibition of GRK2 in the failing heart prevents [this protein] phosphorylation, ubiquitination, and, in turn, induces its proteasomal degradation. Our data reveal direct phosphorylation of [this protein] by GRK2.

Regulated entity: CD36
Identifier: P16671
Protein name: Platelet glycoprotein 4